Organism: Mus musculus
Source: iPTMnet
Note: the organism is that of the substrates

Substrates (acetylation sites) (5):
- Alx1 (ALX homeobox 1): K131 (UniProt); PMID 12929931
- H2ax (H2A.X variant histone): K37 (UniProt); PMID 20488183
- Atf5 (activating transcription factor 5): K29 (UniProt); PMID 24216764
- Egr2 (early growth response 2): K247 (UniProt); PMID 28576496
- Zbtb7b (zinc finger and BTB domain containing 7B): K210 (UniProt); K216 (UniProt); K339 (UniProt); PMID 20810990

Enzyme: EP300
